Regulon: Phr regulon
Organism: Thermococcus sibiricus MM 739
Source: RegPrecise 3
Regulator type: Transcription factor
Regulation mode: repressor
Size: 13 genes in 10 operons
Method: comparative genomics reconstruction; positions are relative to the first gene's start codon
Biological process: Heat shock response
Regulator family: ArsR
Regulator locus tag: TSIB_1608
Regulog: Phr - Thermococcales

Regulated operons:
- cas2. Site: TTTCAAAACCAAAAGTTAAAAAC at -120 (score 4.9). Genes: cas2 (TSIB_1494): CRISPR-associated protein Cas2.
- PF1931-PF1932. Site: TATACTACCAATTGGTAATTAAA at -83 (score 5.4). Genes: PF1931 (TSIB_1804): RecA-superfamily ATPase; PF1932 (TSIB_1803): Conserved hypothetical protein.
- PF1050. Sites: TTTGTACACTTTTGGTTACTAAC at -172 (score 5); GTTACTAACTTTGGGTTTATAAC at -158 (score 4.6). Genes: PF1050 (TSIB_1463): Conserved hypothetical protein.
- PF0239. Site: TTTAGTTACTGATTCTTATTAAA at -23 (score 5.4). Genes: PF0239 (TSIB_0908): Conserved hypothetical protein.
- PF0015-PF0014. Site: TTTAATAACCTATAATTACTAAA at -41 (score 5.9). Genes: PF0015 (TSIB_1989): Predicted chaperone; PF0014 (TSIB_1990): Conserved hypothetical protein.
- phr. Site: TTTATTTACATTAGGTTAGATTA at -48 (score 5). Genes: phr (TSIB_1608): Heat shock response regulator Phr, ArsR family.
- PF0624. Site: TTTATATACTTATTGTAACTAAA at -62 (score 6). Genes: PF0624 (TSIB_0871): Conserved hypothetical protein.
- tip49. Site: TTTAAATACCAATAGTTTCTAAA at -45 (score 5.9). Genes: tip49 (TSIB_1591): TBP-interacting protein TIP49.
- hsp20-vat. Site: TTTAATAACTATTGGTAACCAAA at -11 (score 6.3). Genes: hsp20 (TSIB_0520): Small heat shock protein 20; vat (TSIB_0521): ATPase, AAA+ family.
- impD. Site: TTTATTAACTTAATGTAAATAAA at -85 (score 6.3). Genes: impD (TSIB_1314): Inosine monophosphate dehydrogenase.
